FADS6, fatty acid desaturase 6 (Homo sapiens)
=============================================

Lipid-related gene in the LIPID MAPS Proteome Database (LMP004936). Gene ID 283985. UniProt Q8N9I5.

Synonyms: -
Alternate names: fatty acid desaturase 6; fatty acid desaturase domain family, member 6
Map Location: 17q25.1
EC Number: 1.14.19.-
Pathway: Lipid metabolism; fatty acid metabolism.
Similarity: Belongs to the fatty acid desaturase family.
Subcellular Location: Membrane ; Multi-pass membrane protein .
BioCyc pathways: oleate biosynthesis II (animals)
GO function: oxidoreductase activity (IEA)
GO process: fatty acid biosynthetic process (IEA)
GO component: integral component of membrane (IEA)
Domains: Fatty acid desaturase, type 1